MNXR134687: trans-5-O-(4-coumaroyl)-D-shikimate,NADPH:oxygen oxidoreductase

Reaction: trans-4-coumaroylshikimate (MNXM2787) = 5-O-[(E)-caffeoyl]-shikimate (MNXM4499)
Not balanced or not checked.
EC numbers: 1.14.13.36 (Transferred entry: 1.14.14.96)

The same reaction in each source database:
- ModelSEED rxn04436 (trans-5-O-(4-coumaroyl)-D-shikimate,NADPH:oxygen oxidoreductase; (3'-hydorxylating)): 4-Coumaroylshikimate = 5-O-Caffeoylshikimic acid
